MNXR149056: Hexanoyl-[acyl-carrier protein]:malonyl-CoA C-acyltransferase(decarboxylating, oxoacyl- and enoyl-reducing)

Reaction: NADH (MNXM10) + (2E)-Hexenoyl-[acp] (MNXM728716) = Hexanoyl-ACP (MNXM728621) + NAD(+) (MNXM8)
Not balanced or not checked.
Compounds:
- NADH (MNXM10; chebi:57945), C21H27N7O14P2, charge -2, SMILES NC(=O)C1=CN([C@@H]2O[C@H](COP(=O)([O-])OP(=O)([O-])OC[C@H]3O[C@@H](N4C=NC5=C4N=CN=C5N)[C@H](O)[C@@H]3O)[C@@H](O)[C@H]2O)C=CC1
- (2E)-Hexenoyl-[acp] (MNXM728716; seedM:cpd11473)
- Hexanoyl-ACP (MNXM728621; seedM:cpd11472)
- NAD(+) (MNXM8; chebi:57540), C21H26N7O14P2, charge -1, SMILES NC(=O)C1=CC=C[N+]([C@@H]2O[C@H](COP(=O)([O-])OP(=O)([O-])OC[C@H]3O[C@@H](N4C=NC5=C4N=CN=C5N)[C@H](O)[C@@H]3O)[C@@H](O)[C@H]2O)=C1
EC numbers: 1.3.1.9 (enoyl-[acyl-carrier-protein] reductase (NADH)); 2.3.1.86 (fatty-acyl-CoA synthase system)

The same reaction in each source database:
- ModelSEED rxn05326 (Hexanoyl-[acyl-carrier protein]:malonyl-CoA C-acyltransferase(decarboxylating, oxoacyl- and enoyl-reducing); 2enoyl-acp reductase (c6:0); C-acyltransferase(decarboxylating, oxoacyl- and enoyl-reducing); Hexanoyl-[acyl-carrier protein]:malonyl-CoA; R04955; enoyl-[acyl-carrier-protein] reductase (NADH) (n-C6:0); hexanoyl-[acp]:NAD+ trans-2-oxidoreductase; trans hex-2-enoyl-[acp]-reductase): NAD + Hexanoyl-ACP = NADH + H+ + (2E)-Hexenoyl-[acp]
- ModelSEED rxn25745 (trans hex-2-enoyl-[acp]-reductase; 2enoyl-acp reductase (c6:0); C-acyltransferase(decarboxylating, oxoacyl- and enoyl-reducing); Hexanoyl-[acyl-carrier protein]:malonyl-CoA; Hexanoyl-[acyl-carrier protein]:malonyl-CoA C-acyltransferase(decarboxylating, oxoacyl- and enoyl-reducing); RXN-9658.d; enoyl-[acyl-carrier-protein] reductase (NADH) (n-C6:0); hexanoyl-[acp]:NAD+ trans-2-oxidoreductase): NAD + Hexanoyl-ACP = NADH + H+ + (2E)-Hexenoyl-[acp]
